Relations of Homo sapiens 6-O-phosphonato-D-glucono-1,5-lactone(2-) in Recon X, through Pathway Commons
Pathway Commons derived these pairs by rule from the database's reactions. Any PMIDs belong to those reactions, and may not test the pair.

6-O-phosphonato-D-glucono-1,5-lactone(2-) is produced from D-glucopyranose 6-phosphate(2-) [PMID 2156506, 4382012, 10349511, 12831846, 13575411].
6-O-phosphonato-D-glucono-1,5-lactone(2-) is used to produce 6-phosphonatooxy-D-gluconate [PMID 2156506, 4382012, 10349511, 12831846, 13575411]; D-glucopyranose 6-phosphate(2-) [PMID 2156506, 10349511, 12831846].